Reaction: D-Xylose + 1,4-beta-D-Xylan <-> H2O + 1,4-beta-D-Xylan (SABIO-RK)
Pathways: Amino sugar and nucleotide sugar metabolism; Metabolic pathways; Starch and sucrose metabolism
KEGG Reaction: R01433

Bacillus circulans: endo-1,4-beta-xylanase (EC 3.2.1.8), xlnA (P09850). Source: Mutational and crystallographic analyses of the active site residues of the Bacillus circulans xylanase (PMID 8019418).
  1,4-beta-D-Xylan + H2O => D-Xylose + 1,4-beta-D-Xylan; pH 6, 40 °C; concentration(1,4-beta-D-Xylan) 0.4 to 20 mg/ml, concentration(unknown compound) 0.0003 mg/ml, kcat/Km(1,4-beta-D-Xylan) 78.22 l g^-1 s^-1, Km(1,4-beta-D-Xylan) 1.9 ± 0.2 mg/ml, kcat 148.6 s^-1
  H2O + 1,4-beta-D-Xylan => D-Xylose + 1,4-beta-D-Xylan
  1,4-beta-D-Xylan + H2O => D-Xylose + 1,4-beta-D-Xylan
  H2O + 1,4-beta-D-Xylan => 1,4-beta-D-Xylan + D-Xylose
  1,4-beta-D-Xylan + H2O => 1,4-beta-D-Xylan + D-Xylose
Bacillus subtilis: endo-1,4-beta-xylanase (EC 3.2.1.8), xynA (P18429). Source: Crystallographic and activity-based evidence for thumb flexibility and its relevance in glycoside hydrolase family 11 xylanases (PMID 19422059).
  H2O + 1,4-beta-D-Xylan => D-Xylose + 1,4-beta-D-Xylan; rate law Michaelis-Menten; recombinant; pH 6, 40 °C; kcat/Km(1,4-beta-D-Xylan) 76 l g^-1 s^-1, kcat 420 s^-1, concentration(1,4-beta-D-Xylan) 0 to 30 mg/ml, Km(1,4-beta-D-Xylan) 5.5 mg/ml
  H2O + 1,4-beta-D-Xylan => 1,4-beta-D-Xylan + D-Xylose
  H2O + 1,4-beta-D-Xylan => D-Xylose + 1,4-beta-D-Xylan
  1,4-beta-D-Xylan + H2O => 1,4-beta-D-Xylan + D-Xylose
  1,4-beta-D-Xylan + H2O => D-Xylose + 1,4-beta-D-Xylan
  H2O + 1,4-beta-D-Xylan => D-Xylose + 1,4-beta-D-Xylan; rate law Michaelis-Menten; recombinant; pH 6, 40 °C; Km(1,4-beta-D-Xylan) 3.1 mg/ml, kcat/Km(1,4-beta-D-Xylan) 121 l g^-1 s^-1, kcat 370 s^-1, concentration(1,4-beta-D-Xylan) 0 to 30 mg/ml
Bacillus subtilis: endo-1,4-beta-xylanase (EC 3.2.1.8), xylB (Q45VU1). Source: Construction and characterization of a bifunctional fusion enzyme of Bacillus-sourced beta-glucanase and xylanase expressed in Escherichia coli (PMID 16907724).
  1,4-beta-D-Xylan + H2O => 1,4-beta-D-Xylan + D-Xylose; rate law Michaelis-Menten; recombinant; pH 9, 50 °C; kcat 108.2 ± 0.5833 s^-1, Km(1,4-beta-D-Xylan) 4.95 ± 0.41 mg/ml, concentration(1,4-beta-D-Xylan) 1 to 10 mg/ml, kcat/Km(1,4-beta-D-Xylan) 21.85 ± 0.15 l g^-1 s^-1
Bacillus subtilis: endo-1,4-beta-xylanase (EC 3.2.1.8), xylB (Q45VU1), Q84F88. Source: Construction and characterization of a bifunctional fusion enzyme of Bacillus-sourced beta-glucanase and xylanase expressed in Escherichia coli (PMID 16907724).
  1,4-beta-D-Xylan + H2O => D-Xylose + 1,4-beta-D-Xylan; rate law Michaelis-Menten; recombinant; pH 9, 50 °C; concentration(1,4-beta-D-Xylan) 1 to 10 mg/ml, kcat 86.55 ± 0.3833 s^-1, Km(1,4-beta-D-Xylan) 5.75 ± 0.51 mg/ml, kcat/Km(1,4-beta-D-Xylan) 15.05 ± 0.1667 l g^-1 s^-1
Bacillus thermodenitrificans: endo-1,4-beta-xylanase (EC 3.2.1.8).
  H2O + 1,4-beta-D-Xylan => D-Xylose + 1,4-beta-D-Xylan; rate law Michaelis-Menten; pH 7.5, 70 °C; concentration(unknown compound) 0.02 mg/ml, Vmax 0.0007575 mol s^-1 g^-1, concentration(1,4-beta-D-Xylan) 0.5 to 30 mg/ml, Km(1,4-beta-D-Xylan) 2.85 mg/ml, kcat 1954 s^-1
Cellvibrio japonicus: endo-1,4-beta-xylanase (EC 3.2.1.8), xyn11A (Q59674). Source: Substrate specificity in glycoside hydrolase family 10. Tyrosine 87 and leucine 314 play a pivotal role in discriminating between glucose and xylose binding in the proximal active site of Pseudomonas cellulosa xylanase 10A (PMID 10767281).
  H2O + 1,4-beta-D-Xylan => D-Xylose + 1,4-beta-D-Xylan; recombinant; pH 7.2, 37 °C; Km(1,4-beta-D-Xylan) 1.1 ± 0.12 mg/ml, kcat 588.4 ± 46.97 s^-1, kcat/Km(1,4-beta-D-Xylan) 534.9 l g^-1 s^-1
  H2O + 1,4-beta-D-Xylan => D-Xylose + 1,4-beta-D-Xylan
  H2O + 1,4-beta-D-Xylan => 1,4-beta-D-Xylan + D-Xylose
  1,4-beta-D-Xylan + H2O => 1,4-beta-D-Xylan + D-Xylose
Geobacillus stearothermophilus: endo-1,4-beta-xylanase (EC 3.2.1.8), P40943. Source: Purification and characterization of a thermostable xylanase from Bacillus stearothermophilus T-6 (PMID 8328796).
  1,4-beta-D-Xylan + H2O => D-Xylose + 1,4-beta-D-Xylan; pH 7, 55 °C; Km(1,4-beta-D-Xylan) 1.63 mg/ml, Vmax 0.0048 mol s^-1 g^-1, kcat 206.4 s^-1
Neurospora crassa: endo-1,4-beta-xylanase (EC 3.2.1.8). Source: Mode of action and properties of xylanase and beta-Xylosidase from Neurospora crassa (PMID 18555300).
  H2O + 1,4-beta-D-Xylan => 1,4-beta-D-Xylan + D-Xylose; pH 4.8, 40 °C; concentration(unknown compound) 0.0028 mg/ml, Km(1,4-beta-D-Xylan) 5 mg/ml
Scheffersomyces stipitis: endo-1,4-beta-xylanase (EC 3.2.1.8).
  1,4-beta-D-Xylan + H2O => D-Xylose + 1,4-beta-D-Xylan; rate law Michaelis-Menten; pH 6, 50 °C; Km(1,4-beta-D-Xylan) 4.52 mg/ml, kcat 1354 s^-1, Vmax 0.0001528 M s^-1, concentration(1,4-beta-D-Xylan) 1 to 10 mg/ml, kcat/Km(1,4-beta-D-Xylan) 301 l g^-1 s^-1
Thermobifida fusca: endo-1,4-beta-xylanase (EC 3.2.1.8). Source: Purification and Cooperative Activity of Enzymes Constituting the Xylan-Degrading System of Thermomonospora fusca (PMID 16348531).
  1,4-beta-D-Xylan + H2O => 1,4-beta-D-Xylan + D-Xylose; rate law Michaelis-Menten; pH 7, 65 °C; Km(1,4-beta-D-Xylan) 2.6 mg/ml, concentration(1,4-beta-D-Xylan) 0.5 to 4 mg/ml
  1,4-beta-D-Xylan + H2O => D-Xylose + 1,4-beta-D-Xylan; rate law Competitive product inhibition; pH 7, 65 °C; Ki(D-Xylose) 2.5e-06 ± 4.6e-07 M, concentration(1,4-beta-D-Xylan) 0.5 to 4 mg/ml, concentration(D-Xylose) 3.3e-06 to 6.6e-06 M
  H2O + 1,4-beta-D-Xylan => 1,4-beta-D-Xylan + D-Xylose; inhibited by Hg2+
  H2O + 1,4-beta-D-Xylan => 1,4-beta-D-Xylan + D-Xylose; inhibited by Cu2+
  1,4-beta-D-Xylan + H2O => D-Xylose + 1,4-beta-D-Xylan; inhibited by Ni2+
  H2O + 1,4-beta-D-Xylan => 1,4-beta-D-Xylan + D-Xylose; inhibited by Co2+